LY6G5C (Homo sapiens): relations recorded in Comparative Toxicogenomics Database
Gene-to-gene relations here were derived automatically, often by joining two papers through a shared chemical. They need not mean that one gene acts on the other.

LY6G5C is affected by CGP 52608 [PMID 28238834]; N-methyl-4-phenylpyridinium [PMID 24810058]; aristolochic acid A [PMID 33212167]; benzo[a]pyrene [PMID 27901495]; cisplatin [PMID 27392435]; paracetamol [PMID 26690555]; rotenone [PMID 29955902]; sunitinib [PMID 31533062]; testosterone [PMID 33359661]; urethane [PMID 28818685].
LY6G5C is in a complex with RORA.